Curated lipid reactions of one Mus musculus enzyme (SwissLipids):

1. 1-hexadecanoyl-sn-glycero-3-phosphocholine + H2O => 1-hexadecanoyl-sn-glycero-3-phosphate + choline + H+ (RHEA:38976)
2. H2O + 1-O-hexadecyl-sn-glycero-3-phosphocholine => choline + 1-O-hexadecyl-sn-glycero-3-phosphate + H+ (RHEA:41144)
3. 1 1-(9Z-octadecenoyl)-sn-glycero-3-phospho-(N-hexadecanoyl)-ethanolamine + 1 H2O => 1 N-hexadecanoyl ethanolamine + 1 H+ + 1 1-(9Z-octadecenoyl)-sn-glycero-3-phosphate (RHEA:53169)
4. 1 H2O + 1 1-(9Z-octadecenoyl)-sn-glycero-3-phospho-(N-(9Z-octadecenoyl))-ethanolamine => 1 1-(9Z-octadecenoyl)-sn-glycero-3-phosphate + 1 H+ + 1 N-(9Z-octadecenoyl) ethanolamine (RHEA:56461)
5. 1-(9Z-octadecenoyl)-sn-glycero-3-phospho-(N-(5Z,8Z,11Z,14Z-eicosatetraenoyl))-ethanolamine + H2O => 1-(9Z-octadecenoyl)-sn-glycero-3-phosphate + H+ + anandamide (RHEA:45545)
6. 1 H2O + 1 1-O-(1Z-octadecenyl)-sn-glycero-3-phospho-(N-hexadecanoyl)-ethanolamine => 1 N-hexadecanoyl ethanolamine + 1 H+ + 1 1-(1Z-octadecenyl)-sn-glycero-3-phosphate (RHEA:53185)

Together, these records describe Gdpd3 (Lysophospholipase D GDPD3, Q99LY2), Mus musculus.